# Follicular thyroid carcinoma
Organism: Homo sapiens
Source: DisGeNet, disease

Members (4):
1. HRAS, KRAS, NRAS, THRB